Canonical Wnt signaling
Signals Controlling Un-Differentiated States in Embryonic Stem and Cancer Cells: Role of the Phosphatidylinositol 3′ Kinase Pathway. Daniel Voskas, et al. J Cell Physiol. 2014 Oct;229(10):1312-1322. PMC4258093, Fig 3

Canonical Wnt signaling. a: Upon Wnt stimulation, Dishevelled is engaged, the destruction complex is disrupted, and CK-1 and GSK-3 activities are diverted to LRP at the cell membrane. Unphosphorylated β-catenin may accumulate and enter the nucleus to regulate gene expression upon binding to TCF/LEF DNA-binding proteins. b: In the absence of Wnt signaling, the destruction complex comprised of APC, Axin-1, CK-1, and GSK-3 promotes the phosphorylation and subsequent ubiquitin-mediated degradation of β-catenin.

Candidate Homo sapiens genes, from OCR of the figure and alias matching: APC, AXIN1, CTNNB1
